# DnaJ homolog subfamily C member 16
KEGG ortholog K09536
Symbol: DNAJC16

Functional classification:
* KEGG Orthology (KO) > Brite Hierarchies > Protein families: genetic information processing > Chaperones and folding catalysts
* Chaperones and folding catalysts > Heat shock proteins > HSP40 / DNAJ

Genes in model organisms:
* Homo sapiens (human): DNAJC16
* Mus musculus (house mouse): Dnajc16
* Drosophila melanogaster (fruit fly): l(3)80Fg
* Caenorhabditis elegans (nematode): dnj-8
* Rattus norvegicus (rat): Dnajc16
* Danio rerio (zebrafish): dnajc16l, dnajc16

References:
* Qiu XB et al. The diversity of the DnaJ/Hsp40 family, the crucial partners for Hsp70 chaperones. Cell Mol Life Sci 63:2560-70 (2006) PMID:16952052
